Ligand: LILRB3
Organism: Homo sapiens
Protein name: Leukocyte immunoglobulin-like receptor subfamily B member 3

Receptors in cell-cell communication lists:
1. LY6G6F (Lymphocyte antigen 6 complex locus protein G6f): listed by Cellinker (via LIANA)